Beyond Good and Evil in the Oral Cavity: Insights into Host-Microbe Relationships Derived from Transcriptional Profiling of Gingival Cells
Beyond Good and Evil in the Oral Cavity: Insights into Host-Microbe Relationships Derived from Transcriptional Profiling of Gingival Cells. Martin Handfield, et al. J Dent Res. ;87(3):203-223. PMC2633067

2.1 Regulation of the Actin Cytoskeleton; 2.2 MAPK Signaling Pathway. BRB Array Tools was used to generate probesets differentially regulated at the P<0.05 level of significance. The geometric mean signal intensity level for probesets passing this threshold were analyzed with Pathway Express software to populate known KEGG pathways according to transcriptional profiles obtained from GeneChip experiments. HIGK response of infected vs controls for A) S. gordonii, B) F. nucleatum, C) A. actinomycetemcomitans and D) P. gingivalis. Genes shown in red are transcriptionally induced compared to the baseline level, while genes in blue are transcriptionally down-regulated. Genes in green are unchanged at the P<0.05 significance level.

Text mining of the figure suggests these Homo sapiens genes: POMC, MAPK1, PAK6, GGNBP2, MAPK3, PAK3, ADCY9, ADCY10, PIK3R6, ACTG2, NRAS, ADCY8, MAP2K1, ACTA1, ACTN3, PIK3R5, ARHGEF4, PTK6, AATF, PAK2, ADCY7, MAP2K2, ENAH, KRAS, MLC1, ETV5, ACTA2, WASF1, MAPK14, ACTN1, ACTN2, APC, PAK1, PIK3CG, INS, HRAS, LIMK1, IRF6, ACTB, ACTC1, ACTG1, MAPK11, ACTN4, PAK5, PAK4, PIK3CD, MAPK12, ADCY6, RAC2, RAC3, RRAD, MCM8, PIK3R4, F2, PTK2, CYP11B1, MAPK10, PXN, RAC1, PIK3R3, MAPK9, MAPK8, NCKAP1, SLC9A1, MAPK13, VCL, GEN1, PIK3CB, PORCN, ADCY1, RHOG, ADCY5, RHOD, ROCK1, TCF21, CD244, PIK3CA, ADCY3, ABI2, ADCY2, SERPINE2, ROCK2, ADCY4, CYFIP2
